(R)-pantothenate biosynthesis in Acidovorax ebreus (strain TPSY) (Diaphorobacter sp. (strain TPSY))

Class: Cofactor biosynthesis

Sub-pathway: beta-alanine from L-aspartate
Step 1 of 1: Aspartate 1-decarboxylase, gene panD (Dtpsy_2817), UniProt B9MEY1, EC 4.1.1.11
  L-aspartate + H(+) = beta-alanine + CO2 [RHEA:19497]
  Cofactors: pyruvate
  Location: Cytoplasm
  Function: Catalyzes the pyruvoyl-dependent decarboxylation of aspartate to produce beta-alanine.
  Evidence for the pathway: by sequence model

Sub-pathway: (R)-pantothenate from (R)-pantoate and beta-alanine
Step 1 of 1: Pantothenate synthetase, gene panC (Dtpsy_2823), UniProt B9MEY7, EC 6.3.2.1
  (R)-pantoate + beta-alanine + ATP = (R)-pantothenate + AMP + diphosphate + H(+) [RHEA:10912]
  Location: Cytoplasm
  Evidence for the pathway: by sequence model
